JWS Online model zatorskye


The SBML for this model was obtained from the BioModels database (BioModels ID: BIOMD0000000159). Biomodels notes: "The model reproduces the time profile of p53 and Mdm2 as depicted in Fig 6B of the plot for model 1. Results obtained on MathSBML." JWS Online curation: This model was curated by reproducing the figures as described in the BioModels Notes. No additional changes were made.

Oscillations and variability in the p53 system.

  • Naama Geva-Zatorsky
  • Nitzan Rosenfeld
  • Shalev Itzkovitz
  • Ron Milo
  • Alex Sigal
  • Erez Dekel
  • Talia Yarnitzky
  • Yuvalal Liron
  • Paz Polak
  • Galit Lahav
  • Uri Alon
Mol. Syst. Biol. 2006; 2 :
Abstract
Understanding the dynamics and variability of protein circuitry requires accurate measurements in living cells as well as theoretical models. To address this, we employed one of the best-studied protein circuits in human cells, the negative feedback loop between the tumor suppressor p53 and the oncogene Mdm2. We measured the dynamics of fluorescently tagged p53 and Mdm2 over several days in individual living cells. We found that isogenic cells in the same environment behaved in highly variable ways following DNA-damaging gamma irradiation: some cells showed undamped oscillations for at least 3 days (more than 10 peaks). The amplitude of the oscillations was much more variable than the period. Sister cells continued to oscillate in a correlated way after cell division, but lost correlation after about 11 h on average. Other cells showed low-frequency fluctuations that did not resemble oscillations. We also analyzed different families of mathematical models of the system, including a novel checkpoint mechanism. The models point to the possible source of the variability in the oscillations: low-frequency noise in protein production rates, rather than noise in other parameters such as degradation rates. This study provides a view of the extensive variability of the behavior of a protein circuit in living human cells, both from cell to cell and in the same cell over time.

1.0 item
3600.0 second
Compartments (id, dimensions, size)
compartment cell 3.0 1.0
Species (id, initial quantity, compartment)
x p53 0.0 compartment (cell)
y Mdm2 0.0 compartment (cell)
y0 precursor Mdm2 0.0 compartment (cell)

Reactions (id, equation, then rate law)
R1 p53 production ∅ > x

compartment * beta_x * psi
R2 Mdm2 independent p53 degradation x > ∅

compartment * alpha_x * x
R3 Mdm2 dependent p53 degradation x > ∅

compartment * alpha_xy * y * x
R4 p53 dependent Mdm2 precursor production ∅ > y0

compartment * beta_y * x * psi
R5 Mdm2 synthesis from precursor y0 > y

compartment * alpha_0 * y0
R6 Mdm2 degradation y = ∅

compartment * alpha_y * y

Global parameters

Id Value
alpha_0 0.1
alpha_x 0.0
alpha_xy 3.2
alpha_y 0.1
beta_x 0.3
beta_y 0.4
psi 1.0

Local parameters

Id Value Reaction

Assignment rules

Rate rules

Algebraic rules

Trigger Assignments